MNXR103078: PPAP 16 0 20 4

Reaction: Dag hs 16 0 20 4 (MNXM146134) + phosphate (MNXM9) = Pa hs 16 0 20 4 (MNXM147251) + H2O (WATER)
Not balanced or not checked.
Compounds:
- Dag hs 16 0 20 4 (MNXM146134; biggM:dag_hs_16_0_20_4)
- phosphate (MNXM9; chebi:43474), HO4P, charge -2, SMILES [H]OP(=O)([O-])[O-]
- Pa hs 16 0 20 4 (MNXM147251; biggM:pa_hs_16_0_20_4)
- H2O (WATER; mnx:WATER), H2O, charge 0, SMILES [H]O[H]

The same reaction in each source database:
- BiGG PPAP_16_0_20_4 (PPAP 16 0 20 4): Phosphate + Dag hs 16 0 20 4[c] = H2O H2O + Pa hs 16 0 20 4[c]
